MNXR99266: Beta oxidation of fatty acid

Reaction: octanoyl-CoA (MNXM1093479) + NADH (MNXM10) + acetyl-CoA (MNXM1104266) + FADH2 (MNXM1105762) + NADP(+) (MNXM5) = FAD (MNXM1364149) + C10:1 fatty acyl-coa (MNXM163329) + CoA (MNXM727276) + NADPH (MNXM738702) + NAD(+) (MNXM8) + H2O (WATER)
Not balanced or not checked.

The same reaction in each source database:
- BiGG FAOXC101_4Zm (Beta oxidation of fatty acid): Acetyl-CoA + Flavin adenine dinucleotide reduced + Nicotinamide adenine dinucleotide - reduced + Nicotinamide adenine dinucleotide phosphate + Octanoyl-CoA (n-C8:0CoA) = Coenzyme A + Flavin adenine dinucleotide oxidized + H2O H2O + Nicotinamide adenine dinucleotide + Nicotinamide adenine dinucleotide phosphate - reduced + C10:1 fatty acyl-coa
